CK1A degradation by FPFT-2216 and subsequent p53 pathway activation and CBM complex/NFKB pathway inhibition
FPFT-2216, a Novel Anti-lymphoma Compound, Induces Simultaneous Degradation of IKZF1/3 and CK1α to Activate p53 and Inhibit NFκB Signaling. Daiki Kanaoka, et al. Cancer Res Commun. 2024 Feb;4(2). PMC10846380, F6

CK1α degradation by FPFT-2216 and subsequent p53 pathway activation and CBM complex/NFκB pathway inhibition. FPFT-2216 enhances CK1α degradation in lymphoid tumor cell lines, resulting in antiproliferative activity via the following two pathways. (1) In the case of p53 wild-type, CK1α degradation activates p53/p21, resulting in cell cycle arrest and growth inhibition. In addition, the binding of MDM2, whose expression is increased by p53, to p53 is suppressed in the presence of an MDM2 inhibitor, further enhancing p53 activation. This is presumed to be the combined action mechanism of FPFT-2216 and an MDM2 inhibitor. (2) CK1α degradation attenuates CBM complex activities, such as MALT1 caspase activity, and suppresses downstream NFκB pathway activation

Automatic matches of the figure's words to Homo sapiens gene names (unchecked): DDB1, CUL4A, CRBN, MALT1, MDM2, CARD11, BCL10
